An enzyme

[Reaction]
  (1) 6-deoxy-6-sulfo-D-fructose + D-glyceraldehyde-3-phosphate = D-xylulose-5-phosphate + 4-deoxy-4-sulfo-D-erythrose
  (2) 4-deoxy-4-sulfo-D-erythrulose + D-glyceraldehyde-3-phosphate = D-xylulose-5-phosphate + sulfoacetaldehyde

[Reactions in KEGG]
  6-Deoxy-6-sulfo-D-fructose + D-Glyceraldehyde 3-phosphate <=> D-Xylulose 5-phosphate + 4-Deoxy-4-sulfo-D-erythrose (R13000)
  4-Deoxy-4-sulfo-D-erythrulose + D-Glyceraldehyde 3-phosphate <=> D-Xylulose 5-phosphate + Sulfoacetaldehyde (R13001)

[Substrates]
  6-deoxy-6-sulfo-D-fructose; D-glyceraldehyde-3-phosphate; 4-deoxy-4-sulfo-D-erythrulose

[Products]
  D-xylulose-5-phosphate; 4-deoxy-4-sulfo-D-erythrose; sulfoacetaldehyde

[Pathways]
  Sulfoquinovose metabolism (ec00566)
  Metabolic pathways (ec01100)

The enzyme described above: 6-deoxy-6-sulfo-D-fructose transketolase
EC 2.2.1.15
Class: Transferases > Transferring aldehyde or ketonic groups > Transketolases and transaldolases
Systematic name: 6-deoxy-6-sulfo-D-fructose:D-glyceraldehyde-3-phosphate glycolaldehydetransferase
Also called: 6-deoxy-6-sulfo-erythrulose transketolase; sqwGH (gene name)

[Comment]
  The enzyme, characterized from the bacterium Clostridium sp. MSTE9, is involved in a D-sulfoquinovose degradation pathway.

[Orthologs]
  6-deoxy-6-sulfo-D-fructose transketolase subunit SqwH (sqwH, K28645)
  6-deoxy-6-sulfo-D-fructose transketolase subunit SqwG (sqwG, K28644)

[History]
  EC 2.2.1.15 created 2022

[References]
  Liu J et al. Mechanistically diverse pathways for sulfoquinovose degradation in bacteria. ACS Catal 11:14740-14750 (2021)
